# L10_leader regulon

Organism: Clostridium scindens ATCC 35704
Source: RegPrecise 3
Regulator type: RNA regulatory element
Size: 2 genes in 1 operons
Method: comparative genomics reconstruction; positions are relative to the first gene's start codon

Regulated operons:
Operon rplJ-rplL
  Element: TAATATTTCACGATG... at -189 (score 73.2)
  rplJ (CLOSCI_00863): LSU ribosomal protein L10p (P0)
  rplL (CLOSCI_00862): LSU ribosomal protein L7/L12 (P1/P2)

Biological process: Ribosome biogenesis
Regulator family: RF00557
Regulog: L10_leader - Clostridiaceae
